Organism: Aggregatibacter aphrophilus NJ8700
Source: RegPrecise 3
Regulator type: RNA regulatory element
Size: 3 genes in 2 operons
Method: comparative genomics reconstruction; positions are relative to the first gene's start codon

Regulated operons:
- queD-queE. Element: TCAATTTGTAGTTCG... at -149 (score 40.3). Genes: queD (NT05HA_0382): Queuosine biosynthesis QueD, PTPS-I; queE (NT05HA_0381): Queuosine Biosynthesis QueE Radical SAM.
- queC. Element: CATCTGTGGTTCGCA... at -47 (score 48.8). Genes: queC (NT05HA_0238): Queuosine Biosynthesis QueC ATPase.

Regulon: PreQ1 regulon
Biological process: Queuosine biosynthesis
Effector: Pre-queuosine1
Regulator family: RF00522
Regulog: PreQ1 - Pasteurellales
